MNXR143423: Dolichyl-phosphate beta-glucosyltransferase

Reaction: UDP + Dolichyl beta-D-glucosyl phosphate = UDP-alpha-D-glucose + Dolichol phosphate
Not balanced or not checked.
Compounds:
- UDP (MNXM1102128; chebi:58223), C9H11N2O12P2, charge -3, SMILES O=C1C=CN([C@@H]2O[C@H](COP(=O)([O-])OP(=O)([O-])[O-])[C@@H](O)[C@H]2O)C(=O)N1
- Dolichyl beta-D-glucosyl phosphate (MNXM1375; biggM:dolglcp)
- UDP-alpha-D-glucose (MNXM1364019; chebi:58885), C15H22N2O17P2, charge -2, SMILES O=C1C=CN([C@@H]2O[C@H](COP(=O)([O-])OP(=O)([O-])O[C@H]3O[C@H](CO)[C@@H](O)[C@H](O)[C@H]3O)[C@@H](O)[C@H]2O)C(=O)N1
- Dolichol phosphate (MNXM51499; hmdb:HMDB0006353), C15H29O4P, charge 0, SMILES CC(C)=CCC/C(C)=C/CCC(C)CCOP(=O)(O)O
EC numbers: 2.4.1.117 (dolichyl-phosphate beta-glucosyltransferase)

The same reaction in each source database:
- BiGG UDPDOLPT (Dolichyl-phosphate beta-glucosyltransferase): UDP C9H11N2O12P2 + Dolichyl beta-D-glucosyl phosphate = UDPglucose + Dolichol phosphate C15H27O4P
- BiGG UDPDOLPT_cho (UDPglucose:dolichyl-phosphate beta-D-glucosyltransferase (CHO)): UDP C9H11N2O12P2 + Dolichyl beta-D-glucosyl phosphate = UDPglucose + Dolichol phosphate C15H27O4P
